ALMS1 (Alstrom syndrome 1)
Signalling relations curated in SPIKE. Organism: Homo sapiens.

- Upstream: ATM regulates (effect not stated) ALMS1 by phosphorylation [Matsuoka 2007, PMID 17525332]